Network: HGF-overexpression to PI3K signaling pathway
KEGG network element N00247, Homo sapiens
Type: Variant

## Definition
HGF* -> MET -> GAB1 -> PI3K -> PIP3 -> AKT -| BAD

## Steps
(1) HGF* activates MET.
(2) MET activates GAB1.
(3) GAB1 activates PI3K (PIK3CA, PIK3CB, PIK3CD).
(4) PI3K leads to PIP3 (Phosphatidylinositol-3, 4, 5-trisphosphate).
(5) PIP3 activates AKT (AKT1, AKT2, AKT3).
(6) AKT inhibits BAD.

## Variants
3082v1 (HGF*)  HGF overexpression

## Metabolites
Phosphatidylinositol-3,4,5-trisphosphate (C05981)

## Genes
HGF; hepatocyte growth factor (GeneID 3082)
MET; MET proto-oncogene, receptor tyrosine kinase (GeneID 4233)
GAB1; GRB2 associated binding protein 1 (GeneID 2549)
PIK3CA; phosphatidylinositol-4,5-bisphosphate 3-kinase catalytic subunit alpha (GeneID 5290)
PIK3CB; phosphatidylinositol-4,5-bisphosphate 3-kinase catalytic subunit beta (GeneID 5291)
PIK3CD; phosphatidylinositol-4,5-bisphosphate 3-kinase catalytic subunit delta (GeneID 5293)
AKT1; AKT serine/threonine kinase 1 (GeneID 207)
AKT2; AKT serine/threonine kinase 2 (GeneID 208)
AKT3; AKT serine/threonine kinase 3 (GeneID 10000)
BAD; BCL2 associated agonist of cell death (GeneID 572)

## Network maps
Hepatocellular carcinoma (nt06263)
PI3K signaling (cancer) (nt06214)

## Pathways
Hepatocellular carcinoma (hsa05225)

## Diseases
Hepatocellular carcinoma (H00048)

## References
Breuhahn K et al. Dysregulation of growth factor signaling in human hepatocellular carcinoma. Oncogene 25:3787-800 (2006) doi:10.1038/sj.onc.1209556
Harding JJ and Abou-Alfa GK. Systemic therapy for hepatocellular carcinoma. Chin Clin Oncol 2:37 (2013) doi:10.3978/j.issn.2304-3865.2013.07.06
Parikh RA et al. The potential roles of hepatocyte growth factor (HGF)-MET pathway inhibitors in cancer treatment. Onco Targets Ther 7:969-83 (2014) doi:10.2147/OTT.S40241
Lee D et al. Development of antibody-based c-Met inhibitors for targeted cancer therapy. Immunotargets Ther 4:35-44 (2015) doi:10.2147/ITT.S37409
